Pathway figure: Relationship between modulation of GSH homeostasis and cancer metabolic reprogramming
Paper: miRNA Regulation of Glutathione Homeostasis in Cancer Initiation, Progression and Therapy Resistance. Barbara Marengo, et al. Microrna. 2020 Jun;9(3):187-197. PMC7366003, Fig. (1)

Caption: Relationship between modulation of GSH homeostasis and cancer metabolic reprogramming. The metabolic reprogramming, an event that characterizes cancer cells, leads to an increase in both glycolysis and glutaminolysis. This adaptation is due to the ability of cancer cells to facilitate the glucose uptake by increasing the expression of glucose transporters 1 (GLUT1) and increasing glutamate intracellular levels by stimulation of the glutaminase (GLS) activity. However, intracellular glucose is metabolized by glycolysis, but also via the Pentose Phosphate Pathway (PPP) which, leading to the formation of NADPH, contributes to maintaining GSH in its reduced form. On the other hand, GSH levels are also due to the action of glutaminase, the enzyme that catalyzes glutamine deamination contributing to the formation of glutamate that can be used either in the Tricarboxylic Acid cycle (TCA) to produce ATP and in GSH biosynthesis. In this network, Myc, which has a central role by directly increasing the gene transcription of GLUT1 and glutaminase, is also able to modulate these genes by regulating the expression of specific miRNAs. (A higher resolution / colour version of this figure is available in the electronic copy of the article).
